LCP2 (Homo sapiens): relations recorded in NCI Pathway Interaction Database
The pairs below are inferred automatically from reactions and complexes. Any citations are for those, not for the pair itself.

LCP2 catalyses a step that follows the step catalysed by PIP5K1B [PMID 1652056, 1708307, 7612269, 7982920, 8034732, 8052307 and 66 more]; PIP5K1C [PMID 1652056, 1708307, 7612269, 7982920, 8034732, 8052307 and 66 more].
LCP2 catalyses a step that precedes the step catalysed by CSF2 [PMID 1652056, 7556092, 7982920, 8052307, 8643691, 9029085 and 34 more]; CSF2RA [PMID 1652056, 7556092, 7982920, 8052307, 8643691, 9029085 and 34 more]; CSF2RB [PMID 1652056, 7556092, 7982920, 8052307, 8643691, 9029085 and 34 more]; INPP5D [PMID 1652056, 7556092, 7982920, 8052307, 8643691, 9029085 and 34 more]; INPPL1 [PMID 1652056, 7556092, 7982920, 8052307, 8643691, 9029085 and 34 more].